Pathway figure: Tear Film Mucins: Front Line Defenders of the Ocular Surface; Comparison with Airway and Gastrointestinal Tract Mucins
Paper: Tear Film Mucins: Front Line Defenders of the Ocular Surface; Comparison with Airway and Gastrointestinal Tract Mucins. Robin R. Hodges, et al. Exp Eye Res. ;117:62-78. PMC4222248
Text mining of the figure suggests these Homo sapiens genes: MMP14, MMP13, MMP24, MMP21, MMP20, MMP9, MAPK3, EGF, EGFR, MAPK1, PLCG1, MMP15, MMP23B, MMP3, MMP12, PLCG2, MMP10, MMP11, MMP16, MMP1, MMP28, MMP2, PTK2B, MMP7, MMP8, MMP19, MMP27, MMP25, MMP17

Caption: Schematic diagram of signaling pathways used to stimulate mucin secretion in conjunctival goblet cells. Signaling pathway used by cholinergic agonists (A) or vasoactive intestinal peptide (VIP, B) to stimulate mucin secretion. EGF: epidermal growth factor; EGFR: epidermal growth factor receptor; Ras: small GTPase; Raf: mitogen-activated protein kinase kinase kinase; MEK: mitogen-activated protein kinase kinase; ERK 1/2: extracellular regulated kinase (ERK) 1/2 (also known as mitogen-activated protein kinase (MAPK)); PLCγ: phospholipase Cγ; MMP: matrix metalloproteinase; Pyk2: a nonreceptor tyrosine kinase; Src: a nonreceptor tyrosine kinase; DAG: diacylglycerol; IP3: inositol trisphosphate; M1, M2, M3: muscarinic receptors of the M1, M2, and M3 subtypes; Cch: carbachol; α subunit of Gq/11 G protein; Gαs: α subunit of Gs G protein; VPAC1 and 2: vasoactive intestinal peptide receptors 1 and 2; AC: adenylate cyclase; cAMP: cyclic adenosine monophosphate; PKA: protein kinase A. Reprinted from Li et al Effect of VIP on intracellular [Ca2+], extracellular regulated kinase 1/2, and secretion in cultured rat conjunctival goblet cells. Invest Ophthalmol Vis Sci 2013 23:2872-2884.
